Relations of Homo sapiens FMN(3-) in HumanCyc, through Pathway Commons
The pairs below are inferred automatically from reactions and complexes. Any citations are for those, not for the pair itself.

FMN(3-) is produced from FMNH2(2-).
FMN(3-) is used to produce FMNH2(2-).